TLN1: pathway-derived functional interactions
Reactome functional interaction network. Organism: Homo sapiens.

TLN1 acts on [activation, same complex, same reaction, shared input] PTK2.
TLN1 acts on [activation, same complex, shared input] ITGB1.
TLN1 acts on [activation] ITGA5.
TLN1 is acted on by [activation, same complex, shared input] PIP5K1C.
TLN1 is acted on by [catalysis, same complex, shared input] MYH11, MYL10, MYL11, MYL12A, MYL12B, MYL5, MYL6, MYL6B, MYL7, MYL9, SRC.
TLN1 is acted on by [catalysis] CAPN2, CAPNS1, CAPNS2, PTPN1.
TLN1 is functionally linked, without direction, to [same complex, shared input] APBB1IP, BCAR1, CRK, CSK, FGA, FGB, FGG, FN1, GRB2, ITGA2B, ITGA4, ITGAM, ITGAV, ITGB2, ITGB3, PXN, RAP1A, RAP1B, SHC1, SOS1, SYK, VCAM1, VCL, VWF.
TLN1 is functionally linked, without direction, to [same complex] CALD1, ITGA1, ITGB5, LMOD1, SORBS1, SORBS3, TPM1, TPM2, TPM3, TPM4.
TLN1 is functionally linked, without direction, to [same reaction] AFDN, NECTIN1, NECTIN3.
TLN1 is functionally linked, without direction, to [shared input] FARP2.